Propranolol
Cavia, Comparative Toxicogenomics Database, MeSH D011433

Interactions in context:
- Propranolol binds to and results in decreased activity of ADRB1 protein (PMID 12021574, 8043010, 9593075)
- Propranolol binds to and results in decreased activity of ADRB2 protein (PMID 12021574, 9593075)
